iCstr1197FB23 (BioModels MODEL2304270003): Microbial metabolism in diverse environments
Organism: Corynebacterium striatum
112 reactions and 123 genes.

1. 3-(3-hydroxy-phenyl)propionate hydroxylase, EC 1.14.13.127
   3-(3-hydroxy-phenyl)propionate + H+ + NADH + O2 => 3-(2,3-Dihydroxyphenyl)propanoate + H2O + NAD+  (default)
   Genes: I6J27_03445

2. 2,3-dihydroxypheylpropionate 1,2-dioxygenase, EC 1.13.11.16
   3-(2,3-Dihydroxyphenyl)propanoate + O2 => H+ + 2-Hydroxy-6-oxonona-2,4-diene-1,9-dioate  (default)

3. 3-oxoadipyl-CoA thiolase, EC 2.3.1.16, 2.3.1.174
   CoA + 3-Oxoadipyl-CoA => Acetyl-CoA + Succinyl-CoA  (default)
   Genes: I6J27_03700

4. Acetyl-CoA C-acetyltransferase, EC 2.3.1.9
   2 Acetyl-CoA <=> Acetoacetyl-CoA + CoA  (default)
   Genes: I6J27_13075 or I6J27_03700

5. 3-hydroxyacyl-CoA dehydrogenase (acetoacetyl-CoA), EC 1.1.1.35
   Acetoacetyl-CoA + H+ + NADH <=> (S)-3-Hydroxybutanoyl-CoA + NAD+  (default)
   Genes: I6J27_03690

6. 3-hydroxyacyl-CoA dehydratase (3-hydroxybutanoyl-CoA), EC 4.2.1.150, 4.2.1.17, 4.2.1.55
   (S)-3-Hydroxybutanoyl-CoA <=> Crotonoyl-CoA + H2O  (default)
   Genes: I6J27_03695 or I6J27_03705

7. 3-hydroxyacyl-CoA dehydrogenase (acetoacetyl-CoA), EC 1.1.1.35
   (S)-3-Hydroxybutanoyl-CoA + NAD+ => Acetoacetyl-CoA + H+ + NADH  (default)
   Genes: I6J27_03690

8. Acetyl-CoA carboxylase, EC 6.4.1.2
   Acetyl-CoA + ATP + Bicarbonate => ADP + H+ + Malonyl CoA + Phosphate  (default)
   Genes: I6J27_13050 or I6J27_13290

9. Citrate synthase, EC 2.3.3.1, 2.3.3.16, 2.3.3.3
   Acetyl-CoA + H2O + Oxaloacetate => Citrate + CoA + H+  (default)
   Genes: I6J27_12170

10. Phosphotransacetylase, EC 2.3.1.8
   Acetyl-CoA + Phosphate <=> Acetyl phosphate + CoA  (default)
   Genes: I6J27_04715

11. Acetate kinase, EC 2.7.2.1, 2.7.2.15
   Acetate + ATP <=> Acetyl phosphate + ADP  (default)
   Genes: I6J27_04720

12. Serine O-acetyltransferase, EC 2.3.1.30
   Acetyl-CoA + L-Serine <=> O-Acetyl-L-serine + CoA  (default)
   Genes: I6J27_05395

13. Cysteine synthase, EC 2.5.1.47, 2.5.1.65
   O-Acetyl-L-serine + Hydrogen sulfide => Acetate + L-Cysteine  (default)
   Genes: I6J27_05400

14. Succinyl-CoA:acetate CoA transferase, EC 2.8.3.18
   Acetate + Succinyl-CoA <=> Acetyl-CoA + Succinate  (default)
   Genes: I6J27_05325

15. Succinyl-CoA synthetase (ADP-forming), EC 6.2.1.5
   ATP + CoA + Succinate <=> ADP + Phosphate + Succinyl-CoA  (default)
   Genes: I6J27_05325 or (I6J27_03195 and I6J27_03200)

16. Succinyl-coA reductase (NADPH), EC 1.2.1.76
   H+ + NADPH + Succinyl-CoA <=> CoA + NADP+ + Succinic semialdehyde  (default)
   Genes: I6J27_03485

17. Succinate-semialdehyde dehydrogenase (NAD), EC 1.2.1.16, 1.2.1.24
   H2O + NAD+ + Succinic semialdehyde => 2 H+ + NADH + Succinate  (default)
   Genes: I6J27_11285 or I6J27_12765 or I6J27_12775 or I6J27_03485

18. Succinate-semialdehyde dehydrogenase (NADP), EC 1.2.1.16, 1.2.1.79
   H2O + NADP+ + Succinic semialdehyde => 2 H+ + NADPH + Succinate  (default)
   Genes: I6J27_11285 or I6J27_12765 or I6J27_12775 or I6J27_03485

19. Tetrahydrodipicolinate succinylase, EC 2.3.1.117
   H2O + Succinyl-CoA + 2,3,4,5-Tetrahydrodipicolinate => CoA + N-Succinyl-2-L-amino-6-oxoheptanedioate  (default)
   Genes: I6J27_11090

20. Succinyldiaminopimelate transaminase, EC 2.6.1.17
   2-Oxoglutarate + N-Succinyl-LL-2,6-diaminoheptanedioate <=> L-Glutamate + N-Succinyl-2-L-amino-6-oxoheptanedioate  (default)
   Genes: I6J27_09135 or I6J27_11120 or I6J27_12245

21. 2 aminoadipate transaminase, EC 2.6.1.39
   2 Oxoadipate + L-Glutamate <=> L 2 Aminoadipate + 2-Oxoglutarate  (default)
   Genes: I6J27_02120

22. 4-aminobutyrate transaminase, EC 2.6.1.19
   4-Aminobutanoate + 2-Oxoglutarate => L-Glutamate + Succinic semialdehyde  (default)
   Genes: I6J27_12780

23. L-alanine transaminase, EC 2.6.1.2
   2-Oxoglutarate + L-Alanine <=> L-Glutamate + Pyruvate  (default)
   Genes: I6J27_11120 or I6J27_04475

24. 5-aminopentanoate:2-oxoglutarate aminotransferase, EC 2.6.1.48
   5-Aminopentanoate + 2-Oxoglutarate <=> L-Glutamate + 5-Oxopentanoate  (default)

25. Aspartate transaminase, EC 2.6.1.1
   2-Oxoglutarate + L-Aspartate <=> L-Glutamate + Oxaloacetate  (default)
   Genes: I6J27_12850 or I6J27_04475

26. Glutamine synthetase, EC 6.3.1.2
   ATP + L-Glutamate + Ammonium => ADP + L-Glutamine + H+ + Phosphate  (default)
   Genes: I6J27_07110 or I6J27_06985

27. Glutamate dehydrogenase (NADP), EC 1.4.1.13, 1.4.1.3, 1.4.1.4
   L-Glutamate + H2O + NADP+ <=> 2-Oxoglutarate + H+ + NADPH + Ammonium  (default)
   Genes: I6J27_07655

28. Isocitrate dehydrogenase (NADP), EC 1.1.1.42
   Isocitrate + NADP+ <=> 2-Oxoglutarate + CO2 + NADPH  (default)
   Genes: I6J27_13485 or I6J27_13450

29. Glutamyl-tRNA synthetase, EC 6.1.1.17, 6.1.1.24
   ATP + L-Glutamate + TRNA (Glu) => AMP + L-Glutamyl-tRNA(Glu) + Diphosphate  (default)
   Genes: I6J27_10200 or I6J27_02170

30. Glutamyl-tRNA reductase, EC 1.2.1.70
   L-Glutamyl-tRNA(Glu) + H+ + NADPH => L-Glutamate 1-semialdehyde + NADP+ + TRNA (Glu)  (default)
   Genes: I6J27_00950

31. Glutamate-1-semialdehyde aminotransferase, EC 5.4.3.8
   L-Glutamate 1-semialdehyde <=> 5-Amino-4-oxopentanoate  (default)
   Genes: I6J27_00865

32. Porphobilinogen synthase, EC 4.2.1.24
   2 5-Amino-4-oxopentanoate => 2 H2O + H+ + Porphobilinogen  (default)
   Genes: I6J27_00935

33. Hydroxymethylbilane synthase, EC 2.5.1.61, 4.3.1.8
   H2O + 4 Porphobilinogen => Hydroxymethylbilane + 4 Ammonium  (default)
   Genes: I6J27_00945

34. Uroporphyrinogen-III synthase, EC 4.2.1.75
   Hydroxymethylbilane => H2O + Uroporphyrinogen III  (default)
   Genes: I6J27_00940

35. Uroporphyrinogen methyltransferase, EC 2.1.1.107
   2 S-Adenosyl-L-methionine + Uroporphyrinogen III => 2 S-Adenosyl-L-homocysteine + Dihydrosirohydrochlorin + H+  (default)
   Genes: I6J27_12650

36. Sirohydrochlorin dehydrogenase (NAD), EC 1.3.1.76
   Dihydrosirohydrochlorin + NAD+ => 2 H+ + NADH + Sirohydrochlorin  (default)
   Genes: I6J27_12650

37. Phosphoserine transaminase, EC 2.6.1.52
   3-Phosphohydroxypyruvate + L-Glutamate => 2-Oxoglutarate + O-Phospho-L-serine  (default)
   Genes: I6J27_12175

38. Phosphoserine phosphatase (L-serine), EC 3.1.3.3
   H2O + O-Phospho-L-serine => Phosphate + L-Serine  (default)
   Genes: I6J27_09710 or (I6J27_00960 and I6J27_03060 and I6J27_05545)

39. Glycine hydroxymethyltransferase, reversible, EC 2.1.2.1
   L-Serine + 5,6,7,8-Tetrahydrofolate <=> Glycine + H2O + 5,10-Methylenetetrahydrofolate  (default)
   Genes: I6J27_11415

40. Methylenetetrahydrofolate dehydrogenase (NADP), EC 1.5.1.5
   5,10-Methylenetetrahydrofolate + NADP+ <=> 5,10-Methenyltetrahydrofolate + NADPH  (default)
   Genes: I6J27_13590

41. Methenyltetrahydrofolate cyclohydrolase, EC 1.5.1.15, 3.5.4.9
   H2O + 5,10-Methenyltetrahydrofolate <=> 10-Formyltetrahydrofolate + H+  (default)
   Genes: I6J27_09580 or I6J27_13590

42. 5,10-methylenetetrahydrofolate reductase (NADH), EC 1.5.1.20
   H+ + 5,10-Methylenetetrahydrofolate + NADH => 5-Methyltetrahydrofolate + NAD+  (default)
   Genes: I6J27_03140

43. 5 10 methylenetetrahydrofolatereductase  NADPH, EC 1.5.1.20
   H+ + 5,10-Methylenetetrahydrofolate + NADPH => 5-Methyltetrahydrofolate + NADP+  (default)
   Genes: I6J27_03140

44. Malate dehydrogenase, EC 1.1.1.299, 1.1.1.37
   L-Malate + NAD+ <=> H+ + NADH + Oxaloacetate  (default)
   Genes: I6J27_06200 or I6J27_06525

45. Phosphoenolpyruvate carboxykinase (GTP), EC 4.1.1.32
   GTP + Oxaloacetate => CO2 + GDP + Phosphoenolpyruvate  (default)
   Genes: I6J27_04355

46. Enolase, EC 4.2.1.11
   D-Glycerate 2-phosphate <=> H2O + Phosphoenolpyruvate  (default)
   Genes: I6J27_11505

47. Phosphoenolpyruvate carboxylase, EC 4.1.1.31
   CO2 + H2O + Phosphoenolpyruvate => H+ + Oxaloacetate + Phosphate  (default)
   Genes: I6J27_13510

48. Pyruvate kinase, EC 2.7.1.40
   ADP + H+ + Phosphoenolpyruvate => ATP + Pyruvate  (default)
   Genes: I6J27_07625

49. L-lactate dehydrogenase, EC 1.1.1.27
   L-Lactate + NAD+ <=> H+ + NADH + Pyruvate  (default)
   Genes: I6J27_04060

50. Pyruvate carboxylase, EC 6.4.1.1
   ATP + Bicarbonate + Pyruvate => ADP + H+ + Oxaloacetate + Phosphate  (default)
   Genes: I6J27_13300

51. Pyruvate dehydrogenase, EC 1.2.1.51, 1.2.4.1, 1.8.1.4, 2.3.1.12
   CoA + NAD+ + Pyruvate => Acetyl-CoA + CO2 + NADH  (default)
   Genes: (I6J27_07155 and I6J27_06910) or (I6J27_07155 and I6J27_01255 and I6J27_06910)

52. Pyruvate formate lyase, EC 2.3.1.54
   CoA + Pyruvate => Acetyl-CoA + Formate  (default)
   Genes: I6J27_05630 or I6J27_05640 or (I6J27_05630 and I6J27_05640)

53. Formate dehydrogenase, EC 1.2.1.2
   Formate + NAD+ => CO2 + NADH  (default)
   Genes: I6J27_00280 or (I6J27_11220 and I6J27_11225)

54. Formate-tetrahydrofolate ligase, EC 6.3.4.3
   ATP + Formate + 5,6,7,8-Tetrahydrofolate => 10-Formyltetrahydrofolate + ADP + Phosphate  (default)
   Genes: I6J27_09580

55. Glutarate-semialdehyde:NAD+ oxidoreductase, EC 1.2.1.20
   H2O + NAD+ + 5-Oxopentanoate <=> Glutarate + 2 H+ + NADH  (default)
   Genes: I6J27_12765 or I6J27_03485

56. L-aminoadipate-semialdehyde dehydrogenase (NADH), EC 1.2.1.31
   L 2 Aminoadipate 6 semialdehyde + H2O + NAD+ => L 2 Aminoadipate + 2 H+ + NADH  (default)
   Genes: I6J27_12855

57. Acyl-CoA dehydrogenase (butanoyl-CoA), EC 1.3.3.6, 1.3.8.1, 1.3.8.7, 1.3.99.-, 1.3.99.3
   Butanoyl-CoA + FAD => Crotonoyl-CoA + FADH2 + 2 H+  (default)

58. Aldehyde dehydrogenase  formaldehyde  NAD, EC 1.2.1.46
   Formaldehyde + H2O + NAD+ => Formate + 2 H+ + NADH  (default)
   Genes: I6J27_10435 or I6J27_01295

59. Aldehyde dehydrogenase (phenylacetaldehyde, NAD), EC 1.2.1.39, 1.2.1.5
   H2O + NAD+ + Phenylacetaldehyde <=> 2 H+ + NADH + Phenylacetic acid  (default)
   Genes: I6J27_04585

60. Phenylacetate-CoA ligase, EC 6.2.1.30
   ATP + CoA + Phenylacetic acid => AMP + Phenylacetyl-CoA + Diphosphate  (default)
   Genes: I6J27_03745

61. Allophanate hydrolase, EC 3.5.1.54
   Allophanate + H2O + 3 H+ => 2 CO2 + 2 Ammonium  (default)
   Genes: I6J27_13045

62. Aspartate kinase, EC 2.7.2.4
   L-Aspartate + ATP <=> 4-Phospho-L-aspartate + ADP  (default)
   Genes: I6J27_02055

63. Aspartate-semialdehyde dehydrogenase, EC 1.2.1.11
   L-Aspartate 4-semialdehyde + NADP+ + Phosphate <=> 4-Phospho-L-aspartate + H+ + NADPH  (default)
   Genes: I6J27_02050

64. Cyanide sulfurtransferase, EC 2.8.1.1
   Hydrogen cyanide + Thiosulfate => 2 H+ + Sulfite + Thiocyanate  (default)
   Genes: I6J27_13285 or I6J27_04640 or I6J27_04880

65. Dihydroxyacetone kinase, EC 2.7.1.29
   ATP + Dihydroxyacetone => ADP + Dihydroxyacetone phosphate + H+  (default)
   Genes: I6J27_06845

66. Fructose-bisphosphate aldolase, EC 4.1.2.13
   D-Fructose 1,6-bisphosphate <=> Dihydroxyacetone phosphate + Glyceraldehyde 3-phosphate  (default)
   Genes: I6J27_04665

67. Methylglyoxal synthase, EC 4.2.3.3
   Dihydroxyacetone phosphate => Methylglyoxal + Phosphate  (default)
   Genes: none (spontaneous)

68. Triose-phosphate isomerase, EC 5.3.1.1
   Dihydroxyacetone phosphate <=> Glyceraldehyde 3-phosphate  (default)
   Genes: I6J27_09850

69. Glyceraldehyde-3-phosphate dehydrogenase, EC 1.2.1.12, 1.2.1.59
   Glyceraldehyde 3-phosphate + NAD+ + Phosphate <=> 3-Phospho-D-glyceroyl phosphate + H+ + NADH  (default)
   Genes: I6J27_09860 or I6J27_11630

70. Phosphoglycerate kinase, EC 2.7.2.3
   3-Phospho-D-glycerate + ATP <=> 3-Phospho-D-glyceroyl phosphate + ADP  (default)
   Genes: I6J27_09855

71. Transaldolase, EC 2.2.1.2
   Glyceraldehyde 3-phosphate + Sedoheptulose 7-phosphate <=> D-Erythrose 4-phosphate + D-Fructose 6-phosphate  (default)
   Genes: I6J27_09825

72. Transketolase, EC 2.2.1.1
   D-Erythrose 4-phosphate + D-Xylulose 5-phosphate <=> D-Fructose 6-phosphate + Glyceraldehyde 3-phosphate  (default)
   Genes: I6J27_09820

73. 3 4 dihydroxyphenylacetate 2 3 dioxygenase, EC 1.13.11.15
   3-4-Dihydroxyphenylacetate + O2 => 2-Hydroxy-5-carboxymethylmuconate-Semialdehyde + H+  (default)

74. 4 carboxy 2 hydroxymuconate 6 semialdehyde dehydrogenase, EC 1.1.1.312, 1.2.1.60
   2-Hydroxy-5-carboxymethylmuconate-Semialdehyde + H2O + NAD+ => 5-Carboxymethyl-2-hydroxymuconate + 2 H+ + NADH  (default)
   Genes: I6J27_03465

75. 5 carboxymethyl 2 hydroxymuconate delta isomerase, EC 5.3.3.10
   5-Carboxymethyl-2-hydroxymuconate => 5-Carboxy-2-oxohept-3-enedioate  (default)

76. Fumarase, EC 4.2.1.2
   Fumarate + H2O <=> L-Malate  (default)
   Genes: I6J27_11345

77. Glycolaldehyde dehydrogenase, EC 1.2.1.21
   Glycolaldehyde + H2O + NAD+ => Glycolate + 2 H+ + NADH  (default)
   Genes: I6J27_04585

78. Glycolate oxidase, EC 1.1.3.15
   Glycolate + O2 => Glyoxylate + Hydrogen peroxide  (default)
   Genes: I6J27_10950

79. Glycolate dehydrogenase (NAD), EC 1.1.1.26, 1.1.1.29, 1.1.1.79
   Glyoxylate + H+ + NADH => Glycolate + NAD+  (default)
   Genes: I6J27_00875 or I6J27_06305

80. Glycolate dehydrogenase (NADP), EC 1.1.1.79
   Glyoxylate + H+ + NADPH => Glycolate + NADP+  (default)
   Genes: I6J27_06305

81. Gluconokinase, EC 2.7.1.12
   ATP + D-Gluconate <=> 6-Phospho-D-gluconate + ADP + H+  (default)

82. Phosphogluconate dehydrogenase, EC 1.1.1.351, 1.1.1.44
   6-Phospho-D-gluconate + NADP+ => CO2 + NADPH + D-Ribulose 5-phosphate  (default)
   Genes: I6J27_09420

83. Ribulose 5-phosphate 3-epimerase, EC 5.1.3.1
   D-Ribulose 5-phosphate <=> D-Xylulose 5-phosphate  (default)
   Genes: I6J27_09910

84. 4-hydroxy-2-oxopentanoate aldolase, EC 4.1.2.n4, 4.1.3.39
   4-Hydroxy-2-oxopentanoate => Acetaldehyde + Pyruvate  (default)

85. Alcohol dehydrogenase  reverse rxn  acetaldehyde   ethanol, EC 1.1.1.1, 1.1.1.71
   Acetaldehyde + H+ + NADH <=> Ethanol + NAD+  (default)
   Genes: I6J27_08445 or I6J27_10435 or I6J27_11560

86. Alcohol dehydrogenase (ethanol), EC 1.1.1.1, 1.1.1.71
   Ethanol + NAD+ <=> Acetaldehyde + H+ + NADH  (default)
   Genes: I6J27_11560

87. Alcohol dehydrogenase (ethanol, NADP), EC 1.1.1.1, 1.1.1.184, 1.1.1.2, 1.1.1.21, 1.1.1.71
   Ethanol + NADP+ <=> Acetaldehyde + H+ + NADPH  (default)
   Genes: I6J27_10435

88. Aldehyde dehydrogenase (acetaldehyde, NAD), EC 1.2.1.3, 1.2.1.5
   Acetaldehyde + H2O + NAD+ => Acetate + 2 H+ + NADH  (default)
   Genes: I6J27_12855 or I6J27_03500 or I6J27_04585

89. Aldehyde dehydrogenase (acetaldehyde, NADP), EC 1.2.1.-, 1.2.1.4, 1.2.1.5
   Acetaldehyde + H2O + NADP+ => Acetate + 2 H+ + NADPH  (default)
   Genes: I6J27_03500 or I6J27_04585

90. Hydroxypyruvate reductase (NADH), EC 1.1.1.26, 1.1.1.29, 1.1.1.81
   H+ + Hydroxypyruvate + NADH => (R)-Glycerate + NAD+  (default)
   Genes: I6J27_06305

91. Glycerate kinase, EC 2.7.1.165, 2.7.1.31
   ATP + (R)-Glycerate => D-Glycerate 2-phosphate + ADP + H+  (default)
   Genes: I6J27_07650

92. Phosphoglycerate mutase, EC 5.4.2.1, 5.4.2.11, 5.4.2.12
   D-Glycerate 2-phosphate <=> 3-Phospho-D-glycerate  (default)
   Genes: I6J27_00860 or I6J27_01005 or I6J27_04095 or I6J27_06365

93. Phosphoglycerate dehydrogenase, EC 1.1.1.95
   3-Phospho-D-glycerate + NAD+ => 3-Phosphohydroxypyruvate + H+ + NADH  (default)
   Genes: I6J27_10275 or I6J27_06305

94. Homoserine dehydrogenase (NADPH), EC 1.1.1.3
   L-Homoserine + NADP+ <=> L-Aspartate 4-semialdehyde + H+ + NADPH  (default)
   Genes: I6J27_10800

95. Homoserine kinase, EC 2.7.1.39
   ATP + L-Homoserine => ADP + H+ + O-Phospho-L-homoserine  (default)
   Genes: I6J27_10795

96. Threonine synthase, EC 4.2.3.1
   H2O + O-Phospho-L-homoserine => Phosphate + L-Threonine  (default)
   Genes: I6J27_07020

97. Threonine aldolase, EC 4.1.2.48, 4.1.2.5
   L-Threonine => Acetaldehyde + Glycine  (default)
   Genes: I6J27_13730

98. Lactaldehyde dehydrogenase, EC 1.2.1.22
   H2O + L-Lactaldehyde + NAD+ => 2 H+ + L-Lactate + NADH  (default)
   Genes: I6J27_04585

99. 2-oxo-hept-3-ene-1,7-dioate hydratase, EC 4.2.1.-
   2-Oxohept-3-ene-1,7-dioate + H2O => 2,4-Dihydroxyhept-2-enedioate  (default)
   Genes: I6J27_03475

100. 2,4-dihydroxyhept-2-ene-1,7-dioic acid aldolase, EC 4.1.2.52
   2,4-Dihydroxyhept-2-enedioate => Pyruvate + Succinic semialdehyde  (default)
   Genes: I6J27_03480

101. Propanoyl-CoA:NADP+ 2-oxidoreductase, EC 1.3.1.-, 1.3.1.84
   NADP+ + Propanoyl-CoA <=> H+ + NADPH + Propenoyl-CoA  (default)
   Genes: I6J27_03760

102. 6-phosphogluconolactonase, EC 3.1.1.31
   6-phospho-D-glucono-1,5-lactone + H2O => 6-Phospho-D-gluconate + H+  (default)
   Genes: I6J27_09840

103. Propionyl-CoA carboxylase, EC 6.4.1.3
   ATP + Bicarbonate + Propanoyl-CoA => ADP + H+ + (S)-Methylmalonyl-CoA + Phosphate  (default)
   Genes: I6J27_13245 and I6J27_13290

104. Pyridoxine:NADP+ 4-oxidoreductase, EC 1.1.1.65
   H+ + NADPH + Pyridoxal => NADP+ + Pyridoxine  (default)
   Genes: I6J27_01180

105. Sulfate adenylyltransferase, EC 2.7.7.4
   ATP + H+ + Sulfate => Adenosine 5'-phosphosulfate + Diphosphate  (default)
   Genes: I6J27_04510 and I6J27_04515

106. Adenylyl-sulfate kinase, EC 2.7.1.25
   Adenosine 5'-phosphosulfate + ATP => ADP + H+ + 3'-Phosphoadenylyl sulfate  (default)
   Genes: I6J27_04515

107. 3'-Phospho-5'-adenylyl sulfate 3'-phosphohydrolase, EC 3.1.3.7
   H2O + 3'-Phosphoadenylyl sulfate => Adenosine 5'-phosphosulfate + Phosphate  (default)
   Genes: I6J27_12105

108. Phosphoadenylyl-sulfate reductase (thioredoxin), EC 1.8.4.8
   3'-Phosphoadenylyl sulfate + Reduced thioredoxin => 2 H+ + Adenosine 3',5'-bisphosphate + Sulfite + Oxidized thioredoxin  (default)
   Genes: I6J27_03315 or I6J27_03920 or I6J27_04505

109. Succinyl-diaminopimelate desuccinylase, EC 3.5.1.18
   H2O + N-Succinyl-LL-2,6-diaminoheptanedioate => LL-2,6-Diaminoheptanedioate + Succinate  (default)
   Genes: I6J27_11080 or I6J27_12320 or I6J27_02755

110. Diaminopimelate epimerase, EC 5.1.1.7
   LL-2,6-Diaminoheptanedioate <=> Meso-2,6-Diaminoheptanedioate  (default)
   Genes: I6J27_08255

111. Diaminopimelate decarboxylase, EC 4.1.1.20
   Meso-2,6-Diaminoheptanedioate + H+ => CO2 + L-Lysine  (default)
   Genes: I6J27_10805

112. Lysine decarboxylase, EC 4.1.1.18
   H+ + L-Lysine => 1,5-Diaminopentane + CO2  (default)
   Genes: I6J27_11075

Genes: I6J27_03445, I6J27_03700, I6J27_12855, I6J27_02120, I6J27_12780, I6J27_13075, I6J27_13050, I6J27_13290, I6J27_04720, I6J27_04515, I6J27_11120, I6J27_04475, I6J27_08445, I6J27_10435, I6J27_11560, I6J27_01295, I6J27_04585, I6J27_03500, I6J27_13045, I6J27_02050, I6J27_02055, I6J27_12850, I6J27_12105, I6J27_03465, I6J27_12170, I6J27_13285, I6J27_04640, I6J27_04880, I6J27_05400, I6J27_10805, I6J27_08255, I6J27_06845, I6J27_03480, I6J27_03695, I6J27_03705, I6J27_11505, I6J27_04665, I6J27_00280, I6J27_11220, I6J27_11225, I6J27_09580, I6J27_11345, I6J27_00865, I6J27_09860, I6J27_11630, I6J27_11415, I6J27_07110, I6J27_06985, I6J27_07655, I6J27_00950, I6J27_10200, I6J27_02170, I6J27_07650, I6J27_00875, I6J27_06305, I6J27_10950, I6J27_09420, I6J27_03690, I6J27_00945, I6J27_10800, I6J27_10795, I6J27_13485, I6J27_13450, I6J27_04060, I6J27_11075, I6J27_06200, I6J27_06525, I6J27_13590, I6J27_03140, I6J27_03475, I6J27_12765, I6J27_03485, I6J27_03745, I6J27_03315, I6J27_03920, I6J27_04505, I6J27_13300, I6J27_03760, I6J27_07155, I6J27_06910, I6J27_01255, I6J27_04355, I6J27_05630, I6J27_05640, I6J27_10275, I6J27_09855, I6J27_09840, I6J27_00860, I6J27_01005, I6J27_04095, I6J27_06365, I6J27_00935, I6J27_13510, I6J27_13245, I6J27_12175, I6J27_09710, I6J27_00960, I6J27_03060, I6J27_05545, I6J27_04715, I6J27_01180, I6J27_07625, I6J27_09910, I6J27_04510, I6J27_11080, I6J27_12320, I6J27_02755, I6J27_09135, I6J27_12245, I6J27_05395, I6J27_12650, I6J27_11285, I6J27_12775, I6J27_05325, I6J27_03195, I6J27_03200, I6J27_09825, I6J27_11090, I6J27_13730, I6J27_07020, I6J27_09820, I6J27_09850, I6J27_00940